Relations of Homo sapiens ENPP6 in KEGG, through Pathway Commons
These relations were computed from reaction records, so a cited paper may support only one of the underlying steps.

ENPP6 catalyses a step that precedes the step catalysed by CHKA; PHOSPHO1; SGPL1.